A KEGG ortholog group

Pathways
Virion - Adenovirus (map03267)

Functional classification
KEGG Orthology (KO) > Brite Hierarchies > Viral protein families > Viral proteins
Viral proteins > dsDNA viruses > Human adenovirus
Virus entry [br03220.html] > Viral entry protein - human receptor protein interactions

Name of this ortholog: Adenoviridae penton base protein
KEGG ortholog K25066
Symbol: L2

References
Roberts RJ et al. DNA sequences from the adenovirus 2 genome. J Biol Chem 259:13968-75 (1984) PMID:6334081
Wickham TJ et al. Integrins alpha v beta 3 and alpha v beta 5 promote adenovirus internalization but not virus attachment. Cell 73:309-19 (1993) PMID:8477447
